Reaction: L-alanine [side 1] + Na(+) [side 1] + L-methionine [side 2] = L-alanine [side 2] + Na(+) [side 2] + L-methionine [side 1]
Mass and charge balanced. Transport between compartments.
Compounds:
- L-alanine (MNXM1105732; chebi:57972), C3H7NO2, charge 0, SMILES C[C@H]([NH3+])C(=O)[O-]
- Na(+) (MNXM27; chebi:29101), Na, charge 1, SMILES [Na+]
- L-methionine (MNXM738804; chebi:57844), C5H11NO2S, charge 0, SMILES CSCC[C@H]([NH3+])C(=O)[O-]

The same reaction in each source database:
- BiGG: L-Alanine [cytosol] + Sodium [cytosol] + L-Methionine [extracellular] = L-Methionine [cytosol] + L-Alanine [extracellular] + Sodium [extracellular]
- VMH: Sodium [extracellular] + L-alanine [extracellular] + L-methionine [cytosol] => Sodium [cytosol] + L-alanine [cytosol] + L-methionine [extracellular]

Names: Y+LAT2 Utilized transport

Source identifiers: BiGG r1690, VMH r1690
MetaNetX MNXR105630
